MNXR123217: Lysine 2,3-aminomutase

Reaction: L-lysine (MNXM1364268) = D-beta-lysine (MNXM13753)
Mass and charge balanced.
Compounds:
- L-lysine (MNXM1364268; chebi:32551), C6H15N2O2, charge 1, SMILES [NH3+]CCCC[C@H]([NH3+])C(=O)[O-]
- D-beta-lysine (MNXM13753; chebi:84138), C6H15N2O2, charge 1, SMILES [NH3+]CCC[C@@H]([NH3+])CC(=O)[O-]
EC numbers: 5.4.3; 5.4.3.-

The same reaction in each source database:
- MetaCyc RXN0-5192: L-lysine <=> (R)-beta-lysine
- Rhea 44148: L-lysine = D-beta-lysine
- ModelSEED rxn26135 (Lysine 2,3-aminomutase; RXN0-5192.c): L-Lysine = (R)-beta-lysine
